Relations of Homo sapiens IFNA13 in Comparative Toxicogenomics Database, through Pathway Commons
Pathway Commons computed the links between genes from records about chemicals. Many just mean that two genes share a chemical or a treatment in the cited papers.

IFNA13 catalyses a step that precedes the step catalysed by ABCC5 [PMID 15897250, 16568373]; HIF1A [PMID 16568373, 17066447].
IFNA13 changes the state of A1BG [PMID 16005709, 23896426]; A2M [PMID 16005709, 23896426]; ADRB2 [PMID 11752207, 16005709, 16567806]; AGT [PMID 16005709, 23896426]; AHSG [PMID 16005709, 23896426]; ALB [PMID 16005709, 17034863, 23896426]; ALDOA [PMID 14534351, 16005709]; ALG2 [PMID 16005709, 18997320]; AMBP [PMID 16005709, 23896426]; APCS [PMID 16005709, 23896426]; APLP1 [PMID 16005709, 24855651]; APLP2 [PMID 16005709, 24855651]; APOA1 [PMID 16005709, 23896426]; APOA2 [PMID 16005709, 23896426]; APOA4 [PMID 16005709, 23896426]; APOB [PMID 16005709, 16568373, 23896426, 32535746]; APOC3 [PMID 16568373, 32535746]; APOE [PMID 16005709, 23896426]; APOL1 [PMID 16005709, 23896426]; APP [PMID 15699049, 16005709, 16266835, 16325427, 16404590, 16648635 and 4 more]; ARNT [PMID 11739637, 16005709]; ASPA [PMID 16005709, 17027983, 17194761]; ATXN3 [PMID 16005709, 17300980]; BAX [PMID 16568373, 19097688]; BDKRB1 [PMID 11880373, 16005709].
IFNA13 changes the state of BID [PMID 10568827, 10779637, 10891390, 12414664, 14607657, 15754201 and 11 more]; C1QB [PMID 16005709, 23896426]; C1QC [PMID 16005709, 23896426]; C1R [PMID 16005709, 23896426]; C1S [PMID 16005709, 23896426]; C3 [PMID 16005709, 23896426]; C4B [PMID 16005709, 23896426]; C4BPA [PMID 16005709, 23896426]; C4BPB [PMID 16005709, 23896426]; C5 [PMID 16005709, 23896426]; C6 [PMID 16005709, 23896426]; C8A [PMID 16005709, 23896426]; C8B [PMID 16005709, 23896426]; C8G [PMID 16005709, 23896426]; CASP1 [PMID 15162350, 16568373]; CASP3 [PMID 10779637, 12414664, 15120327, 15282376, 15996812, 16005709 and 26 more]; CASP6 [PMID 16568373, 18497562]; CASP7 [PMID 16568373, 26544897]; CASP8 [PMID 16568373, 19816940, 20876774, 26544897]; CASP9 [PMID 15546879, 16005709, 16568373, 17498489, 19816940, 29115570]; CCS [PMID 15736924, 16005709]; CDH1 [PMID 16005709, 16844947]; CDKN1A [PMID 15489892, 16568373]; CES2 [PMID 16568373, 16963839]; CFB [PMID 16005709, 23896426].
IFNA13 changes the state of CFH [PMID 16005709, 23896426]; CFI [PMID 16005709, 23896426]; CLU [PMID 16005709, 23896426]; CP [PMID 16005709, 23896426]; CPN1 [PMID 16005709, 23896426]; CPN2 [PMID 16005709, 23896426]; CSNK2A1 [PMID 16005709, 22317921]; CTNNB1 [PMID 16005709, 16844947]; CTSB [PMID 16568373, 19816940]; CXCL8 [PMID 16005709, 16568373, 16606632, 30635848, 35147423]; DCD [PMID 16005709, 23896426]; DSP [PMID 16005709, 23896426]; E2F4 [PMID 16568373, 27129209]; EEF1A1 [PMID 14534351, 16005709]; EGR1 [PMID 16568373, 18757417]; EIF4E [PMID 15611226, 16568373]; EIF4EBP1 [PMID 15611226, 16568373]; ENO1 [PMID 14534351, 16005709]; EP300 [PMID 16568373, 27129209]; ESR1 [PMID 14640689, 16005709]; F12 [PMID 16005709, 23896426]; F13B [PMID 16005709, 23896426]; F2 [PMID 16005709, 23896426]; FCN3 [PMID 16005709, 23896426]; FGA [PMID 16005709, 23896426].
IFNA13 changes the state of FN1 [PMID 16005709, 23896426]; GAPDH [PMID 14534351, 16005709, 16568373, 17169984]; GCLC [PMID 16005709]; GH1 [PMID 12915731, 16005709]; GLRA1 [PMID 16005709, 16842826]; GSN [PMID 16005709, 23896426]; HBA1 [PMID 16005709, 23896426]; HBA2 [PMID 16005709, 23896426]; HBB [PMID 16005709, 16568373, 17169984, 23896426]; HBEGF [PMID 12972402, 16005709]; HDAC1 [PMID 16005709, 16439135]; HDAC4 [PMID 16005709, 16439135]; HDAC8 [PMID 16005709, 16681389]; HIF1A [PMID 11739637, 16005709]; HMOX1 [PMID 16005709, 17244614]; HP [PMID 16005709, 23896426]; HPR [PMID 16005709, 23896426]; HPX [PMID 16005709, 23896426]; HRG [PMID 16005709, 23896426]; HRNR [PMID 16005709, 23896426]; HSF1 [PMID 16005709, 16460681, 17244614]; HSPA1A [PMID 16005709, 16460681, 17244614]; ICAM1 [PMID 16005709, 16606632]; IFNG [PMID 16005709, 17150331]; IGF1 [PMID 9648927, 16005709].
IFNA13 changes the state of IGF1R [PMID 9648927, 16005709]; IGF2 [PMID 9648927, 16005709]; IGFALS [PMID 16005709, 23896426]; IGH [PMID 16005709, 23896426]; IGHA1 [PMID 16005709, 23896426]; IGHG1 [PMID 16005709, 23896426]; IGHG4 [PMID 16005709, 23896426]; IGHM [PMID 16005709, 23896426]; IGK [PMID 16005709, 23896426]; IGKV1-17 [PMID 16005709, 23896426]; IGKV3-20 [PMID 16005709, 23896426]; IGKV3D-15 [PMID 16005709, 23896426]; IGL [PMID 16005709, 23896426]; IGLV3-21 [PMID 16005709, 23896426]; IKBKB [PMID 16005709, 17029595]; IL10 [PMID 16005709, 17150331]; IL18 [PMID 15162350, 16568373]; IL1B [PMID 2107032, 8980878, 9368606, 16005709]; IL3 [PMID 1530641, 16005709]; IL6 [PMID 16005709, 16568373, 16606632, 35147423]; IL6ST [PMID 16005709, 16606632]; INS [PMID 16005709, 16362452, 16969698]; ITIH1 [PMID 16005709, 23896426]; ITIH2 [PMID 16005709, 23896426]; ITIH3 [PMID 16005709, 23896426].
IFNA13 changes the state of ITIH4 [PMID 16005709, 23896426]; JCHAIN [PMID 16005709, 23896426]; JUP [PMID 16005709, 23896426]; KLK3 [PMID 16005709, 17253189]; KLKB1 [PMID 16005709, 23896426]; KNG1 [PMID 16005709, 23896426]; KRT1 [PMID 16005709, 23896426]; KRT10 [PMID 16005709, 23896426]; KRT14 [PMID 16005709, 23896426]; KRT16 [PMID 16005709, 23896426]; KRT18 [PMID 15754201, 16568373]; KRT2 [PMID 16005709, 23896426]; KRT5 [PMID 16005709, 23896426]; KRT6A [PMID 16005709, 23896426]; KRT9 [PMID 16005709, 23896426]; LATS1 [PMID 16005709, 35027733]; LATS2 [PMID 16005709, 35027733]; LBP [PMID 16005709, 23896426]; LMNA [PMID 16568373, 18497562]; MDM2 [PMID 16005709, 16965791]; MDM4 [PMID 16005709, 16965791]; MGMT [PMID 12549918, 12974631, 16005709]; MID1 [PMID 16005709, 16529770]; MMP3 [PMID 12972402, 16005709]; MMP9 [PMID 16005709, 16606632, 17137715].
IFNA13 changes the state of MT1A [PMID 10548558, 16005709, 20329713, 22242602]; MT2A [PMID 1459136, 11087412, 15698955, 16005709, 16460681, 17224279 and 1 more]; MT3 [PMID 11087412, 11994011, 12081484, 12220637, 12405537, 12911326 and 8 more]; MTF1 [PMID 1459136, 16005709, 16460681, 21883094]; MVP [PMID 15750632, 16568373]; NCL [PMID 16568373, 17169984]; NFKB1 [PMID 16568373, 16637064]; NFKBIA [PMID 16005709, 17029595]; NFYA [PMID 16568373, 27129209]; NFYB [PMID 16568373, 27129209]; NME1 [PMID 14534351, 16005709]; ORM2 [PMID 16005709, 23896426]; P4HB [PMID 14534351, 16005709]; PARP1 [PMID 15896711, 15966574, 15996812, 16005709, 16472982, 16525653 and 20 more]; PDIA3 [PMID 14534351, 16005709]; PGLYRP2 [PMID 14506276, 16005709, 23896426]; PLG [PMID 16005709, 23896426]; PON1 [PMID 16005709, 23896426]; PRDX1 [PMID 14534351, 16005709]; PRLR [PMID 12915731, 16005709]; PSPH [PMID 14534351, 16005709]; PTK2 [PMID 10568827, 10779637, 10891390, 12107073, 12414664, 12934351 and 26 more]; PZP [PMID 16005709, 23896426]; RELA [PMID 16568373, 16637064]; S100A2 [PMID 16005709, 17050004, 17239974].
IFNA13 changes the state of S100A7 [PMID 16005709, 23896426]; S100A8 [PMID 16005709, 17050004]; S100A9 [PMID 16005709, 17050004]; SELENOP [PMID 16005709, 23896426]; SEMG1 [PMID 16005709, 16582407]; SEMG2 [PMID 16005709, 17253189]; SERPINA1 [PMID 16005709, 23896426]; SERPINA3 [PMID 16005709, 23896426]; SERPINA4 [PMID 16005709, 23896426]; SERPINA5 [PMID 16005709, 17253189]; SERPINA6 [PMID 16005709, 23896426]; SERPIND1 [PMID 16005709, 23896426]; SHBG [PMID 16005709, 23896426]; SIVA1 [PMID 16005709, 16683188]; SLC15A1 [PMID 16005709, 21712612]; SLC39A7 [PMID 16005709, 22317921]; SLC5A1 [PMID 16005709, 20073493]; SOD1 [PMID 16005709, 16583143, 17888947, 19325915, 26694608]; SP1 [PMID 15489892, 16005709, 16568373, 20073493]; STAT1 [PMID 7510216, 8232552, 10982844, 16214811, 17351669, 32953130]; STAT3; TF [PMID 16005709, 17034863, 23896426]; THBS1 [PMID 16568373, 18757417]; TNF [PMID 2107032, 8980878, 16005709, 22171008]; TNFAIP3 [PMID 16005709, 21035309].
IFNA13 changes the state of TP53 [PMID 15489892, 16005709, 16568373, 16768444, 16909841, 16963839 and 7 more]; TP73 [PMID 16005709, 17170001]; TPI1 [PMID 14534351, 16005709]; TRAF1 [PMID 16005709, 21035309]; TTR [PMID 16005709, 17630783, 23896426]; TUFM [PMID 14534351, 16005709]; UBE2C [PMID 16568373, 27129209]; VEGFA [PMID 16005709, 16606632]; VTN [PMID 16005709, 23896426]; XPA [PMID 10783332, 15265038, 16005709, 17512921, 28552776]; YBX1 [PMID 15750632, 16568373].
IFNA13 controls consumption of theophylline [PMID 9114909].
IFNA13 controls expression of AQP9 [PMID 20370541]; BAX [PMID 17045692, 17959036]; BCL2 [PMID 17959036]; BCL2L1 [PMID 17045692, 21474236]; BIRC3; BST2 [PMID 20370541]; C3AR1 [PMID 20370541]; CASP8 [PMID 21474236]; CCNA2 [PMID 20370541]; CCNB1 [PMID 20370541]; CCNL2 [PMID 20370541]; CCR5 [PMID 20370541]; CD1C [PMID 20370541]; CD38 [PMID 11583285]; CDC25A [PMID 20370541]; CDCA8 [PMID 20370541]; CDK1 [PMID 20370541]; CDK4 [PMID 20370541]; CDK6 [PMID 20370541]; CFLAR [PMID 17045692]; CPNE5 [PMID 20370541]; CSGALNACT1 [PMID 20370541]; CYP1B1 [PMID 20370541]; DDR2 [PMID 20370541]; DDX60L [PMID 20370541].
IFNA13 controls expression of DNA2 [PMID 20370541]; DTX3L [PMID 20370541]; EHF [PMID 20370541]; EPSTI1 [PMID 20370541]; ERV3-2 [PMID 20370541]; FCGR1A [PMID 20370541]; FGL2 [PMID 20370541]; FOXP3 [PMID 23962110]; GAS1 [PMID 20370541]; GBP1 [PMID 20370541]; GBP4 [PMID 20370541]; GRB7 [PMID 20370541]; H4C3 [PMID 20370541]; HERC6 [PMID 20370541]; HTR1A; IFI27 [PMID 20370541]; IFI35 [PMID 20370541]; IFI44L [PMID 20370541]; IFI6 [PMID 20370541]; IFIH1 [PMID 20370541]; IFIT1 [PMID 20370541]; IFIT2 [PMID 20370541]; IFIT5 [PMID 20370541]; IFITM1 [PMID 20370541]; IFNAR1.
IFNA13 controls expression of IFNAR2; IL10 [PMID 23962110]; IL2 [PMID 23962110]; IL4 [PMID 23962110]; IRF2 [PMID 20370541]; IRF7 [PMID 20370541]; ISG15 [PMID 20370541]; ITIH4 [PMID 20370541]; JAK2 [PMID 20370541]; LAMP3 [PMID 20370541]; LAP3 [PMID 20370541]; LGALS1 [PMID 20370541]; LGALS9 [PMID 20370541]; LILRA1 [PMID 20370541]; LILRB3 [PMID 20370541]; LILRB4 [PMID 20370541]; LY6E [PMID 20370541]; MDM2 [PMID 17959036]; MNDA [PMID 20370541]; MOV10 [PMID 20370541]; MT1G [PMID 20370541]; MT2A [PMID 20370541]; MVD [PMID 20370541]; MX1 [PMID 20370541]; MX2 [PMID 20370541].
IFNA13 controls expression of NEXN [PMID 20370541]; NR3C1; NT5C3A [PMID 20370541]; NUB1 [PMID 20370541]; NUF2 [PMID 20370541]; OAS1 [PMID 20370541]; OAS2 [PMID 20370541]; OAS3 [PMID 20370541]; PARP9 [PMID 20370541]; PCNA [PMID 20370541]; PF4 [PMID 20370541]; PGR [PMID 20370541]; PIERCE1 [PMID 20370541]; PIK3AP1 [PMID 20370541]; PKMYT1 [PMID 20370541]; PLSCR1 [PMID 20370541]; RAB17 [PMID 20370541]; RAB3B [PMID 20370541]; RASSF7 [PMID 20370541]; RGS6 [PMID 20370541]; RNF213 [PMID 20370541]; RSAD2 [PMID 20370541]; SAMD9L [PMID 20370541]; SAPCD2 [PMID 20370541]; SCIMP [PMID 20370541].
IFNA13 controls expression of SERPING1 [PMID 20370541]; SHFL [PMID 20370541]; SIGLEC1 [PMID 20370541]; SLC22A23 [PMID 20370541]; SLC24A4 [PMID 20370541]; SLC7A7 [PMID 20370541]; STAT1 [PMID 20370541]; STAT2 [PMID 20370541]; TCN1 [PMID 20370541]; TCN2 [PMID 20370541]; TLR7 [PMID 20370541]; TMEM97 [PMID 20370541]; TNC [PMID 20370541]; TNFSF10 [PMID 20370541]; TNFSF13B [PMID 20370541]; TNNI2 [PMID 20370541]; TP53 [PMID 17959036]; TP53AIP1; TRDMT1 [PMID 20370541]; TRIM22 [PMID 20370541]; TRIQK [PMID 20370541]; TRMT44 [PMID 20370541]; TTC21A [PMID 20370541]; TXLNGY [PMID 20370541]; TYMP.
IFNA13 controls expression of USP18 [PMID 20370541]; WDR62 [PMID 20370541]; ZNF629 [PMID 20370541].
IFNA13 controls production of 5-fluorouracil [PMID 16568373]; Zinc deficiency [PMID 16005709].
IFNA13 is affected by 5-fluorouracil [PMID 17971768]; CGP 52608 [PMID 28238834]; actinomycin D [PMID 15937643]; all-trans-retinoic acid [PMID 33167477]; cadmium atom [PMID 24376830]; curcumin [PMID 17979888]; dacarbazine [PMID 16078447]; desipramine [PMID 15885359]; fluoxetine [PMID 15885359]; ruxolitinib [PMID 22941906]; tofacitinib [PMID 22941906].
IFNA13 is in a complex with RORA.